Pld6 (MGI:MGI:2687283)
Organism: Mus musculus
Type: Gene Ontology causal activity model

Annotated activities:
- Pld6 acts causally upstream of or within positive regulation of mitochondrial fusion [sequence orthology: GO_REF:0000008]